Pathway figure: Metabolic pathway of ketone body production during states of reduced insulin release
Paper: Ketone Bodies after Cardiac Arrest: A Narrative Review and the Rationale for Use. Filippo Annoni, et al. Cells. 2024 May;13(9). PMC11083685, F1

Caption: The metabolic pathway of ketone body production during states of reduced insulin release. A decrease in insulin triggers the release of fatty acids in the form of free fatty acids (FFAs). These FFAs are then converted into Acetyl-CoA through oxidation. When the capacity of mitochondria to utilise Acetyl-CoA in the tricarboxylic acid (TCA) cycle is exceeded, a different metabolic route is engaged, leading to the creation of ketone bodies. Once formed, these ketone bodies are dispersed into the bloodstream and delivered to various organs, including the brain and heart, for energy use. FFAs: free fatty acids; BHB: D/L-ß-hydroxybutyric acid; AcAc: acetoacetic acid; TCA: tricarboxylic acid cycle
